Pathway: CMP-3-deoxy-D-manno-octulosonate biosynthesis
Organism: Chlorobium chlorochromatii (strain CaD3)

Class: Nucleotide-sugar biosynthesis

Sub-pathway: CMP-3-deoxy-D-manno-octulosonate from 3-deoxy-D-manno-octulosonate and CTP
Step 1 of 1: 3-deoxy-manno-octulosonate cytidylyltransferase, gene kdsB (Cag_0320), UniProt Q3ATT2, EC 2.7.7.38
  3-deoxy-alpha-D-manno-oct-2-ulosonate + CTP = CMP-3-deoxy-beta-D-manno-octulosonate + diphosphate [RHEA:23448]
  Location: Cytoplasm
  Evidence for the pathway: by sequence model
